Organism: Arabidopsis thaliana (Mouse-ear cress)

Member: Sphingosine-1-phosphate lyase, gene DPL1 (At1g27980), UniProt Q9C509, EC 4.1.2.27
  sphinganine 1-phosphate = hexadecanal + phosphoethanolamine [RHEA:18593] PMID:17635905, PMID:18849574
  Cofactors: pyridoxal 5'-phosphate
  Location: Endoplasmic reticulum membrane; Single-pass type III membrane protein
  Function: Cleaves phosphorylated sphingoid bases (PSBs), such as sphingosine-1-phosphate, into fatty aldehydes and phosphoethanolamine. May play a minor role in maintenance of sphingolipid metabolism during normal plant development and growth, but be required for maintaining sphingoid long chain bases (LCB) and their phosphorylated derivatives (LCB-P) levels when sphingolipid metabolism is perturbed. May play a role in dehydration stress.
Member: Long chain base biosynthesis protein 1, gene LCB1 (At4g36480), UniProt Q94IB8, EC 2.3.1.50
  L-serine + hexadecanoyl-CoA + H(+) = 3-oxosphinganine + CO2 + CoA [RHEA:14761]
  Cofactors: pyridoxal 5'-phosphate
  Location: Endoplasmic reticulum membrane; Single-pass membrane protein
  Function: Component of serine palmitoyltransferase (SPT), which catalyzes the committed step in the synthesis of sphingolipids, the condensation of serine with palmitoyl CoA to form the long chain base 3-ketosphinganine. The heterodimer formed with LCB2 constitutes the catalytic core. Involved in the regulation of the programmed cell death (PCD) signaling pathway. Plays an important role during male gametogenesis and embryogenesis.
Member: Long chain base biosynthesis protein 2a, gene LCB2a (At5g23670), UniProt Q9LSZ9, EC 2.3.1.50
  L-serine + hexadecanoyl-CoA + H(+) = 3-oxosphinganine + CO2 + CoA [RHEA:14761] PMID:11726713
  Cofactors: pyridoxal 5'-phosphate
  Location: Endoplasmic reticulum membrane; Single-pass membrane protein
  Function: Serine palmitoyltransferase (SPT). The heterodimer formed with LCB1 constitutes the catalytic core. Involved in the regulation of the programmed cell death (PCD) signaling pathway. Plays an important role during male gametogenesis and embryogenesis.
  Evidence for the pathway: curator inference (PMID:11726713)
Member: Long chain base biosynthesis protein 2b, gene LCB2b (At3g48780), UniProt Q9M304, EC 2.3.1.50
  L-serine + hexadecanoyl-CoA + H(+) = 3-oxosphinganine + CO2 + CoA [RHEA:14761] PMID:18208516
  Cofactors: pyridoxal 5'-phosphate
  Location: Endoplasmic reticulum membrane; Single-pass membrane protein
  Evidence for the pathway: curator inference (PMID:18208516)
Member: 3-dehydrosphinganine reductase TSC10A, gene TSC10A (At3g06060), UniProt Q0WRJ2, EC 1.1.1.102
  sphinganine + NADP(+) = 3-oxosphinganine + NADPH + H(+) [RHEA:22640] PMID:21421810
  Location: Endoplasmic reticulum membrane; Multi-pass membrane protein
  Function: Catalyzes the reduction of 3'-oxosphinganine (3-ketodihydrosphingosine/KDS) to sphinganine (dihydrosphingosine/DHS), the second step of de novo sphingolipid biosynthesis. In plants, sphingolipids seems to play a critical role in mineral ion homeostasis, most likely through their involvement in the ion transport functionalities of membrane systems in the root. Lacks stereospecificity and can also produce L-threo-DHS in addition to D-erythro-DHS.
Member: 3-dehydrosphinganine reductase TSC10B, gene TSC10B (At5g19200), UniProt F4JZN6, EC 1.1.1.102
  sphinganine + NADP(+) = 3-oxosphinganine + NADPH + H(+) [RHEA:22640] PMID:21421810
  Location: Endoplasmic reticulum membrane; Multi-pass membrane protein

Pathway: sphingolipid metabolism (lipid metabolism) in Arabidopsis thaliana (Mouse-ear cress).
